# VGLL4 (vestigial like family member 4)

Organism: Homo sapiens
Source: CollecTRI2
Regulator class: candidate transcription cofactor
Content: signed links from curated resources and from text mining of abstracts (ExTRI2); counts in brackets are statements of an increase or a decrease

Activated targets (10):
- CDKN2A (cyclin dependent kinase inhibitor 2A): ExTRI2; PMID 33141998
- CDKN1A (cyclin dependent kinase inhibitor 1A): ExTRI2; PMID 33141998
- LDHA (lactate dehydrogenase A): ExTRI2 (2 up, 0 down); PMID 37921465
- STAT3 (signal transducer and activator of transcription 3): ExTRI2; PMID 33865886
- FLI1 (Fli-1 proto-oncogene, ETS transcription factor): ExTRI2; PMID 37468661
- MYOG (myogenin): ExTRI2 (2 up, 0 down); PMID 31328806
- TCF4 (transcription factor 4): ExTRI2; PMID 28051067
- CD274 (CD274 molecule): ExTRI2 (8 up, 0 down); PMID 30396996, 35583061
- IL1B (interleukin 1 beta): ExTRI2; PMID 33865886
- TEAD1 (TEA domain transcription factor 1): ExTRI2; PMID 37468661

Repressed targets (10):
- CCN2 (cellular communication network factor 2): ExTRI2 (1 up, 3 down); PMID 34004031, 25352025, 31559693
- CCND1 (cyclin D1): ExTRI2 (0 up, 2 down); PMID 34004031
- COL1A2 (collagen type I alpha 2 chain): ExTRI2 (0 up, 2 down); PMID 34004031
- COL3A1 (collagen type III alpha 1 chain): ExTRI2; PMID 34004031
- CTNNB1 (catenin beta 1): ExTRI2; PMID 30034932, 25701461
- HNF4A (hepatocyte nuclear factor 4 alpha): ExTRI2; PMID 30034932
- PPP3CA (protein phosphatase 3 catalytic subunit alpha): ExTRI2 (0 up, 2 down); PMID 34004031
- RUNX2 (RUNX family transcription factor 2): ExTRI2 (0 up, 2 down); PMID 33097532
- TEAD4 (TEA domain transcription factor 4): ExTRI2; PMID 30051771
- YAP1 (Yes1 associated transcriptional regulator): ExTRI2 (0 up, 7 down); PMID 31328806, 34381184, 33097532, 28733631, 24458094, 37468661

Targets with no sign in the literature, given a positive sign by the database's default rules (1):
- VEGFA (vascular endothelial growth factor A): ExTRI2; PMID 20702774
